# NUDC
Organism: Homo sapiens
Identifier: Q9Y266
Protein name: Nuclear migration protein nudC

Regulation collected from pathway and interaction resources:
1. PLK1 (Serine/threonine-protein kinase PLK1) activates NUDC [HPRD, Kinexus, NCI-PID, PhosphoNetworks, PhosphoPoint, PhosphoSite, REACH, RLIMS-P, Reactome, SIGNOR, SPIKE, Sparser, Wang, dbPTM, iPTMnet, phosphoELM; PMID 12852857, 16860740, 27074040, 33280275, 16189514]
2. MAP3K3 (Mitogen-activated protein kinase kinase kinase 3) acts on NUDC [PhosphoPoint, SPIKE; PMID 14743216, 17145710]
3. AURKB (Aurora kinase B) acts on NUDC [PhosphoSite, RLIMS-P; PMID 27074040]
4. Signalling regulators without a cited paper, each acts on NUDC: CDK2 [HPRD, PhosphoSite, iPTMnet, phosphoELM]
5. Phosphorylation at Thr40 by AURKB [PhosphoSite, RLIMS-P; PMID 27074040]
6. Phosphorylation at Ser136 by CDK2 [HPRD, PhosphoSite]
7. Phosphorylation at Ser139 by CDK2 [HPRD, PhosphoSite, phosphoELM]
8. Phosphorylation at Ser274 by PLK1 [HPRD, KEA, NCI-PID, PhosphoNetworks, PhosphoSite, REACH, RLIMS-P, Reactome, SIGNOR, Sparser, dbPTM, phosphoELM; PMID 12852857, 16860740, 27074040, 33280275]
9. Phosphorylation at Ser326 by PLK1 [HPRD, KEA, NCI-PID, PhosphoNetworks, PhosphoSite, REACH, Reactome, SIGNOR, Sparser, phosphoELM; PMID 12852857, 16860740, 27074040, 33280275]
10. Binding partners, no direction known: DNAJA2 [HINT, IntAct, Lit-BM-17; PMID 33961781, 25036637]; DYNC2I1 [IntAct, Lit-BM-17; PMID 25036637, 27173435]; PAFAH1B1 [HINT, HPRD, Lit-BM-17; PMID 12885786, 20675372, 9601647, 11734602]; POC1A [HINT, IntAct, Lit-BM-17; PMID 33961781, 25036637, 26638075]; POC1B [HINT, IntAct, Lit-BM-17; PMID 33961781, 25036637, 26638075]; WIPI2 [SPIKE; PMID 20562859]

Intercellular roles and location: intracellular